EC 4.2.99.B1: DNA 5'-deoxyribose phosphate lyase (BRENDA) (part 1 of 2)

Protein:
- Trypanosoma cruzi, Homo sapiens, Mus musculus, Crithidia fasciculata, Rattus norvegicus [Lopes 2008, Allinson 2001, Grin 2006, Prasad 1998b, Saxowsky 2002, Wong 2004, Maciejewski 2000, Sobol 2000, Prasad 2009, Longley 1998, Bebenek 2001, Roberts 2010, Prasad 2016]
- a large dsDNA virus that encodes its own DNA replication machinery; Human alphaherpesvirus 1 [Bogani 2008]
- PAP2 (P53632); Saccharomyces cerevisiae [Gellon 2008]
- POLB (P06746); Homo sapiens [Prasad 2005, Prasad 1998a, Caglayan 2014, Daskalova 2017, Daskalova 2018, Quinones 2016, Yamamoto 2015]
- Polb (Q8K409); Mus musculus [Yamamoto 2015]
- POLIA (F4I6M1), POLIB (Q84ND9); Arabidopsis thaliana [Trasvina-Arenas 2018]
- POLL (Q9UGP5) (the 8-kDa-domain of pol lambda, residues 240-325 show high amino acid similarity (30%) with that of pol beta, catalyzing the same reaction, residues 1-87, UniProt-ID: P06746); Homo sapiens [Garcia-Diaz 2001]
- Q9U6N3; Leishmania infantum [Alonso 2006]

Reaction and mechanism:
- catalysis of the beta-elimination of the 5' deoxyribose-5-phosphate at an abasic site in DNA where a DNA-(apurinic or apyrimidinic site) lyase has already cleaved the C-O-P bond 3' to the apurinic or apyrimidinic site (DNA polymerase beta (Pol beta) catalyzes both DNA synthesis at the 3'-hydroxyl terminus and esxcision of 5'-dRP moiety prior to completion of the base excsion repair (BER) by DNA ligase); Homo sapiens [Wong 2004]
- catalysis of the beta-elimination of the 5' deoxyribose-5-phosphate at an abasic site in DNA where a DNA-(apurinic or apyrimidinic site) lyase has already cleaved the C-O-P bond 3' to the apurinic or apyrimidinic site (DNA polymerase beta as the major polymerase involved in repair of oxidative base lesions, in single nucleotide replacement mechanisms. The 5'-deoxyribosephosphate lyase activity of Pol beta is essential for repair); Homo sapiens [Allinson 2001]
- catalysis of the beta-elimination of the 5' deoxyribose-5-phosphate at an abasic site in DNA where a DNA-(apurinic or apyrimidinic site) lyase has already cleaved the C-O-P bond 3' to the apurinic or apyrimidinic site (NEIL1 and NEIL2 are capable of removing 2-deoxyribose 5-phosphate from DNA with the effiency comparable to that of Polbeta, and they can substitute for Polbeta dRPase activity in a reconstituted base excision repair (BER) system); Mus musculus [Grin 2006]
- catalysis of the beta-elimination of the 5' deoxyribose-5-phosphate at an abasic site in DNA where a DNA-(apurinic or apyrimidinic site) lyase has already cleaved the C-O-P bond 3' to the apurinic or apyrimidinic site (TcPolbeta and TcPolbetaPAK, homologous to mammalian DNA polymerasebeta both show dRP lyase activity. The efficiency is not as high as the human Polbeta enzyme); Trypanosoma cruzi [Lopes 2008]
- catalysis of the beta-elimination of the 5' deoxyribose-5-phosphate at an abasic site in DNA where a DNA-(apurinic or apyrimidinic site) lyase has already cleaved the C-O-P bond 3' to the apurinic or apyrimidinic site (Trf4 is able to form a Schiff base intermediate with a 5'-deoxyribose-5-phosphate substrate and to excise the abasic residue throuigh a dRP lyase activity and plays a role in single-nucleotide pathway of the base excision repair system. The dRP lyase reaction proceeds through a beta-elimination mechanism, verified by the addition of NaBH4 to trap the Schiff base intermediate, forming a covalent enzyme-DNA complex); Saccharomyces cerevisiae [Gellon 2008]
- catalysis of the beta-elimination of the 5' deoxyribose-5-phosphate at an abasic site in DNA where a DNA-(apurinic or apyrimidinic site) lyase has already cleaved the C-O-P bond 3' to the apurinic or apyrimidinic site (concerted reaction of dRP lyase and DNA polymerization of Li Polbeta on a uracil-containing DNA participating in single-nucleotide base excision repair (BER), beta-elimination reaction); Leishmania infantum [Alonso 2006]
- catalysis of the beta-elimination of the 5' deoxyribose-5-phosphate at an abasic site in DNA where a DNA-(apurinic or apyrimidinic site) lyase has already cleaved the C-O-P bond 3' to the apurinic or apyrimidinic site (enzyme cleaves 3' to apurinic/apyrimidinic sites and is capable of removing 5' dRP residues at sites that mimic preincision with AP endonuclease. The activity of UL30 on the preincised and nicked substrates ist significantly greater than observed on apurinic/apyrimidinic DNA. These activities are integral to base excision repair and lead to DNA cleavage on 3' side on abasic sites and 5'-dRP residues that remain after cleavage by 5'-AP endonuclease, via beta-elimination forming a Schiff base intermediate); Human alphaherpesvirus 1 [Bogani 2008]
- catalysis of the beta-elimination of the 5' deoxyribose-5-phosphate at an abasic site in DNA where a DNA-(apurinic or apyrimidinic site) lyase has already cleaved the C-O-P bond 3' to the apurinic or apyrimidinic site (enzyme is involved in single-nucleotide base excision DNA repair, SN-BER); Homo sapiens [Prasad 2009]
- catalysis of the beta-elimination of the 5' deoxyribose-5-phosphate at an abasic site in DNA where a DNA-(apurinic or apyrimidinic site) lyase has already cleaved the C-O-P bond 3' to the apurinic or apyrimidinic site (homologous to the dRP lyase activity of polymerase beta, pol beta. Proposed to participate in single-nucleotide base excision repair in mammalian cells, which is the major repair pathway in eukaryotic cells responsible for repair of lesions that give rise to abasic siles in DNA); Homo sapiens [Garcia-Diaz 2001]
- catalysis of the beta-elimination of the 5' deoxyribose-5-phosphate at an abasic site in DNA where a DNA-(apurinic or apyrimidinic site) lyase has already cleaved the C-O-P bond 3' to the apurinic or apyrimidinic site (reaction is part of the DNA base excision repair BER, enzyme releases 5'-terminal deoxyribose phosphate from preincised apurinic/apyrimidinic site DNA by beta-elimination); Homo sapiens [Prasad 1998b]
- catalysis of the beta-elimination of the 5' deoxyribose-5-phosphate at an abasic site in DNA where a DNA-(apurinic or apyrimidinic site) lyase has already cleaved the C-O-P bond 3' to the apurinic or apyrimidinic site (removal of the 5'-deoxyribose phosphate group is a pivotal step in the base excision repair (BER) pathway in vivo.Two important enzymatic steps in mammalian single-nucleotide base excision repair are contributed by beta-pol: DNA resynthesis of the repair patch und lyase removal of 5'-deoxyribose phosphate); Mus musculus [Sobol 2000]
- catalysis of the beta-elimination of the 5' deoxyribose-5-phosphate at an abasic site in DNA where a DNA-(apurinic or apyrimidinic site) lyase has already cleaved the C-O-P bond 3' to the apurinic or apyrimidinic site (the catalytic subunit of pol gamma catalyzes the release of the the 5'-deoxyribose phosphate residue from incised apurinic/apyrimidinic sites to produce a substrate for DNA ligase. The ability to trap covalent enzyme DNA complexes with NaBH4 implicates Schiff base intermediate in an beta-elimination reaction mechanism); Homo sapiens [Longley 1998]
- catalysis of the beta-elimination of the 5' deoxyribose-5-phosphate at an abasic site in DNA where a DNA-(apurinic or apyrimidinic site) lyase has already cleaved the C-O-P bond 3' to the apurinic or apyrimidinic site (the mitochondrial DNA polymerase in the parasite Crithidia fasciculata exhibits dRP lyase but shows deficiency in the release of dRP from the enzyme following its cleavage from the DNA); Crithidia fasciculata [Saxowsky 2002]
- catalysis of the beta-elimination of the 5' deoxyribose-5-phosphate at an abasic site in DNA where a DNA-(apurinic or apyrimidinic site) lyase has already cleaved the C-O-P bond 3' to the apurinic or apyrimidinic site in reactions reconstituted with uracil-DNA glycosylase, apurinic/apyrimidinic endonuclease and ligase I, pol iota can use its dRP lyase and polymerase activities to repair G-U and A-U pairs in DNA, a specialized form of base excision repair, BER. pol iota has an intrinsic dRP lyase activity and the reactions proceeds via beta-elimination involving an active residue containing a primary amine; Homo sapiens [Bebenek 2001]

Natural substrates and products:
- catalysis of the beta-elimination of the 5' deoxyribose-5-phosphate at an abasic site in DNA where a DNA-(apurinic or apyrimidinic site) lyase has already cleaved the C-O-P bond 3' to the apurinic or apyrimidinic site. According to the lyase catalytic mechanism, the epsilon-amino group of a catalytic lysine reacts with C1'-carbon of an AP site producing a Schiff base intermediate; Arabidopsis thaliana [Trasvina-Arenas 2018]
- catalysis of the beta-elimination of the 5' deoxyribose-5-phosphate at an abasic site in DNA where a DNA-(apurinic or apyrimidinic site) lyase has already cleaved the C-O-P bond 3' to the apurinic or apyrimidinic site. The reaction mechanism of the lyase reaction involves a transient covalent enzyme-DNA intermediate in the form of a Schiff base connecting Lys72 of the enzyme with the 5'-dRP moiety. The Schiff base intermediate is resolved via a beta-elimination reaction, initiated by abstraction of a C2'-H atom from the 5'-deoxyribose phosphate (5'-dRP) moiety; Homo sapiens [Daskalova 2018]
- reaction is part of the DNA base excision repair BER; Homo sapiens [Prasad 1998b]
- removal of the 5'-deoxyribose phosphate group is a pivotal step in the base excision repair (BER) pathway in vivo; Mus musculus [Sobol 2000]

Substrates and products:
- 5'-deoxyribose phosphate (5'-dRP)-processed DNA substrate, the processed dsDNA substrate consists of one nucleotide gap and a 5'-dRP group, synthesis overview. 5'-RP lyase activity is dependent on unique plant organellar DNAP insertions; Arabidopsis thaliana [Trasvina-Arenas 2018]
- dRP lyase activity of the C-terminal domain of Rev1. Preparation of the 3'-end labeled dRP lyase substrate: 32P-labeled duplex DNA is pretreated with UDG and APE1 to prepare the single-nucleotide gapped substrates that contain 5'-dRP (5'-deoxyribose phosphate) flap and a 3'-OH at the margins, the S-S bond is included in the substrate molecule, overview. In vitro base excision repair (BER) activity. For kinetic analysis, a 34-bp duplex DNA substrate is prepared by annealing three DNA strands. The substrate contains an 18mer DNA strand with 6-FAM at the 3'-end and 5'-RP flap at the margin of a single-nucleotide gap; Mus musculus [Prasad 2016]
- in addition to removal of 5'-deoxyribose phosphate from base excision repair intermediates, enzyme also removes 5'-adenylated deoxyribose phosphate from base excision repair intermediates after abortive ligation; Homo sapiens [Caglayan 2014]
- no reaction with a DNA substrate possessing 5' uracil flap; Human alphaherpesvirus 1 [Bogani 2008]
- the dRP removal proceeds through a beta-elimination, verified by addition of sodium borohydride forming a covalent protein-DNA complex by reduction of the Schiff base intermediate; Leishmania infantum [Alonso 2006]
- 25-mer-deoxyoligonucleotide 3'-labeled uracil-containing DNA duplex -> ? + 2-deoxy-D-ribose 5-phosphate ([32P]-labeled substarte, treated with uracil-DNA glycosylase and apurinic/apyrimidinic endonuclease; product: the products are stabilized by NaBH4 reduction of the Schiff base, formed between the catalytic nucleophile of the dRP lyase and C1' of rhe 2-deoxyribose 5-phosphate site, verifying the dRP removal by a beta-elimination); Mus musculus [Grin 2006]
- 28-mer deoxyoligonucleotide with a 5' uracil residue -> ? (pretreated with Eschericia coli uracil N-glycosylase); Crithidia fasciculata [Saxowsky 2002]
- 34-bp oligonucleotide containing uracil at position 16 -> ? + 2-deoxy-D-ribose 5-phosphate (labelled with 3'-end by terminal deoxynucleotidyltransferase using [alpha-32P]ddATP and annealed to its complementary oligonucleotide, and pretreated with human uracil-DNA glycosylase and AP endonuclease); Homo sapiens [Garcia-Diaz 2001]
- 34-bp-deoxyoligonucleotide duplex containing a uracil residue at position 16 -> ? + 2-deoxy-D-ribose phosphate (preincised [32P] apurinic/apyrimidinic site containing DNA, pretreated with uracil DNA-glycosylase and AP endonuclease; product: the reaction products are separarted by electrophoresis); Homo sapiens [Prasad 2009]
- 34-bp-oligonucleotide containing uracil at position 16 -> 19-bp-oligonucleotide + 2-deoxy-D-ribose 5-phosphate (labelled with 3'-end by terminal deoxynucleotidyltransferase using [alpha-32P]ddATP and annealed to its complementary oligonucleotide, and pretreated with human uracil-DNA glycosylase and AP endonuclease); Leishmania infantum [Alonso 2006]
- 34-mer-deoxyoligonucleotide containing a uracil residue at position 16 -> 18-mer-deoxyoligonucleotide + 2-deoxy-D-ribose 5-phosphate (pretreated with uracil-N-glycosylase and apurunic/apyrimidinic endonuclease); Trypanosoma cruzi [Lopes 2008]
- 35-bp-deoxyoligonucleotide duplex containing a uracil residue at position 15 -> ? + 2-deoxy-D-ribose phosphate (in vitro single-nucleotide base excision DNA repair assay, containing amongst others uracil DNA-glycosylase, AP endonuclease and ligase I); Homo sapiens [Prasad 2009]
- 49-bp oligodeoxynucleotide containing uracil at position 21 -> ? + 2-deoxy-D-ribose 5-phosphate (labelled at 3'-end with [alpha-32P]ddATP by terminal deoxynucleotidyl transferase and annealed to an unlabelled complementary strand containing a G residue opposite the uracil. Before use, the substrate is treated with uracil-DNA glycosylase and AP endonuclease to generate a single nucleotide gap directly upstream from the labelled fragment containing a deoxyribose phosphate flap); Homo sapiens [Longley 1998]
- 49-residue oligonucleotide duplex DNA -> ? + 2-deoxy-D-ribose 5-phosphate (substrate contains uracil residue at position 21. The DNA is pretreated with uracil DNA glycosylase and AP endonuclease); Homo sapiens [Prasad 1998a]
- 5'-deoxyribose phosphate DNA substrate -> ?; Homo sapiens [Daskalova 2018]
- 50-bp DNA containing a single abasic site preincised with AP endonuclease -> 29-bp DNA fragment + 2-deoxy-D-ribose 5-phosphate; Mus musculus [Sobol 2000]
- 52-pb synthetic duplex DNA -> ? + 2-deoxy-D-ribose 5-phosphate (labelled [32P]-uracil at position 22, pretreated with uracil DNA-glycosylase and Escherichia coli endonuclease IV; product: the percentage of total 2-deoxyribose 5-phosphate excised is calculated by dividing the amount of the dRP lyase product formed in each reaction by the sum of this product and the amount of the substrate DNA containing intact 5'-deoxyribose-5-phosphate); Saccharomyces cerevisiae [Gellon 2008]
- closed-circular double-stranded DNA substrate bearing a single 8-oxoguanine/cytosine base pair at a defined position -> ? + 2-deoxy-D-ribose 5-phosphate; Homo sapiens [Allinson 2001]
- closed-circular double-stranded DNA substrate bearing a single dihydrouracil/guanine base pair at a defined position -> ? + 2-deoxy-D-ribose 5-phosphate; Homo sapiens [Allinson 2001]
- DNA with a 5'-incised apurinic/apyrimidinic site at position 21 -> ? + 2-deoxy-D-ribose 5-phosphate (the uracil-DNA glycosylase-reacted DNA substrate is treated with AP endonuclease in the presence of MgCl2 to create a substrate containing a 5'-incised apurinic/apyrimidinic site. The resulting DNA substrate with a deoxyribose phosphate moiety at the 5'-end and a phosphate at the 3'-terminus is incubated with beta-pol or its amino-terminal 8-kDa domain; product: beta-pol is proposed to catalyze the release of the 5'-deoxyribose phosphate moiety from the cleaved apurinic/apyrimidinic site via a beta-elimination mechanism, producing 4-hydroxy-2-pentenal-5-phosphate); Homo sapiens [Prasad 1998b]
- labeled uracil-containing DNA -> ? + 2-deoxy-D-ribose 5-phosphate ([32P]-labeled, treated with with uracil-DNA glycosylase and apurinic/apyrimidinic endonuclease); Homo sapiens [Prasad 2005]
- mimic of a preincised DNA duplex with a 5'dRP at the site of the nick -> 14-mer-oligonucleotide + 2-deoxy-D-ribose 5-phosphate (nick substrate, containing a 3'-[32P]-labelled 16-mer with a terminal 5'-uracil, which upon pretreatment with uracil-DNA glycosylase is converted to an oligonuceotide with a 5' dRP residue, having a electrophoretic mobility of a 14.5-mer; product: removal of 5'dRP generates a 3'-[32P]-labelled 14-mer); Human alphaherpesvirus 1 [Bogani 2008]
- preincised apurinic/apyrimidinic DNA -> ?; Homo sapiens [Longley 1998]
- preincised DNA duplex with a 5'dRP flap -> 15-mer-oligonucleotide + 2-deoxy-D-ribose 5-phosphate (flap substrate, containing a 3'-[32P]-labelled 16-mer that possesses a 5' uracil flap, which upon pretreatment with uracil-DNA glycosylase is converted to an oligonuceotide with a 5' dRP flap, having a electrophoretic mobility of a 15.5-mer; product: the removal of the 5' dRP generates a 3'-[32P]-labelled 15-mer); Human alphaherpesvirus 1 [Bogani 2008]

Metals and ions:
- Mg2+ is not required for the enzyme activity; Homo sapiens [Prasad 1998b]
- divalent metal ions are noch required; Homo sapiens [Longley 1998]
- independent of Mg2+; Human alphaherpesvirus 1 [Bogani 2008]
- no effect my the presence or the absence of Mg2+. The activity of NEIL1 and NEIL2 are similar in potassium phosphate and Tris-HCl buffer; Mus musculus [Grin 2006]
- EDTA (1 mM in enzyme assay); Human alphaherpesvirus 1 [Bogani 2008]
- Mg2+ (required); Homo sapiens, Arabidopsis thaliana [Daskalova 2018, Trasvina-Arenas 2018]
- MgCl2 (in reaction buffer HEPES-KOH, pH 7.5, without EDTA, enhanced enzyme activity, when 20 microM dCTP is included. No stimulation of enzyme activity with MgCl2, dCTP, and EDTA); Homo sapiens [Wong 2004]
- NaCl (up to 50 mM no influence on the dRP lyase acticity of beta-pol or 8-kDa domain occurs. Above 200 mM the activity is completely abolished); Homo sapiens [Prasad 1998b]

Activators (+):
- apurinic/apyrimidinic endonuclease 1 (i.e. APE1 or AP endonulease 1, stimulates 5'-dRP excision by a mechanism independent of its apurinic/apyrimidinic endonuclease activity. 10-15% increase of activity in reactions containing both EDTA and APE1. No stimulation in presence of MgCl2. The mutant form R177A of APE1 and wild-type show similar stimulation effects on dRP lyase activity); Homo sapiens [Wong 2004]
- dATP (at least 2fold enhancement of enzyme activity, maximal at 20 microM, similar results with all four deoxynucleoside triphosphates); Homo sapiens [Wong 2004]
- dCTP (at least 2fold enhancement of enzyme activity, maximal at 20 microM, similar results with all four deoxynucleoside triphosphates. Apparent KM for dCTP on a single-nucleotide gapped DNA as substrate: 0.2 microM. It is suggested that the mechanism of stimulation may involve either Pol beta protein conformational changes upon nucleoside triphosphate binding or altered protein-DNA interactions accomanying dCMP incorporation); Homo sapiens [Wong 2004]
- dGTP (at least 2fold enhancement of enzyme activity, maximal at 20 microM, similar results with all four deoxynucleoside triphosphates); Homo sapiens [Wong 2004]
- dUTP (at least 2fold enhancement of enzyme activity, maximal at 20 microM, similar results with all four deoxynucleoside triphosphates); Homo sapiens [Wong 2004]

Inhibitors (-):
- EDTA (5 or 10 mM, inhibits beta-pol dRP lyase activity, in contrast to the 8-kDa domain dRP lyase activity that is slightly stimulated. Higher concentrations, 20 and 40 mM restore the beta-pol activity to a level similar to that in the absence of EDTA. The inhibitory effect of EDTA on the beta-pol ectivity is reversed by 25-100 mM NaCl. The same concentration has no effect on the activity of the 8-kDa domain); Homo sapiens [Prasad 1998b]
- pyridoxal 5'-phosphate (2 mM, results in 95 and 75% inhibition of the dRP lyase activity of beta-pol and the 8-kDa domain, respectively. The mutant K72A of the 8-kDa domain and the full-length protein beta-pol exhibit 90 and 80% loss of activity, respectively); Homo sapiens [Prasad 1998b]

KM:
- kinetic analysis of dRP lyase activity of the C-terminal domain of Rev1 using a 34-bp duplex DNA substrate. The substrate contained an 18mer DNA strand with 6-FAM at the 3'- end and 5'-RP flap at the margin of a single-nucleotide gap; Mus musculus [Prasad 2016]
- 0.00021 mM for 25-mer-deoxyoligonucleotide 3'-labeled uracil-containing DNA duplex (NEIL1); Mus musculus [Grin 2006]
- 0.00045 mM for 28-mer deoxyoligonucleotide with a 5' uracil residue (pretreated with Eschericia coli uracil N-glycosylase, with concentrations 0.1-2.0 microMol, kcat/Km: 0.24 microMol/min); Crithidia fasciculata [Saxowsky 2002]
- 0.0005 mM for DNA with a 5'-incised apurinic/apyrimidinic site at position 21 (dRP lyase activity of beta-pol. To quantify the kinetic parameters for the release of deoxyribose phosphate from a preincused apurinic/apyrimidinic site-containing DNA, deoxyribose phosphate is examined as a function of apurinic/apyrimidinic site concentration. The catalytic efficiency results in a kcat/Km: 0.00015 mM/s. The catalytic efficiency of the 8-kDa amino-terminal domain is 7fold lower than that of the intact 39-kDa beta-pol); Homo sapiens [Prasad 1998b]
- 0.0006 mM for preincised apurinic/apyrimidinic DNA (pH 7.4, 37°C, in presence of 0.2 mM EDTA); Homo sapiens [Longley 1998]
- 0.0018 mM for mimic of a preincised DNA duplex with a 5'dRP at the site of the nick (pH 7.5, 37°C); Human alphaherpesvirus 1 [Bogani 2008]
- 0.0022 mM for 25-mer-deoxyoligonucleotide 3'-labeled uracil-containing DNA duplex (NEIL2); Mus musculus [Grin 2006]
- 0.007 mM for preincised apurinic/apyrimidinic DNA (recombinant protein, pH 7.4, 37°C, in presence of 0.2 mM EDTA); Homo sapiens [Longley 1998]
- 0.009 mM for 35-bp-deoxyoligonucleotide duplex containing a uracil residue at position 15 (full-length 290-kDa Pol theta, pH 7.5, 37°C, kcat/Km: 0.047 microM/min); Homo sapiens [Prasad 2009]
- 0.0097 mM for 35-bp-deoxyoligonucleotide duplex containing a uracil residue at position 15 (98-kDa fragment of Pol theta, pH 7.5, 37°C, kcat/Km: 0.072 microM/min); Homo sapiens [Prasad 2009]
- for intact apurinic/apyrimidinic site (similar to that of preincised apurinic/apyrimidinic site); Homo sapiens [Prasad 1998b]

kcat:
- 0.0018 s-1 for 28-mer deoxyoligonucleotide with a 5' uracil residue (pretreated with Eschericia coli uracil N-glycosylase, with concentrations 0.1-2.0 microMol, kcat/Km: 0.24 microMol/min); Crithidia fasciculata [Saxowsky 2002]
- 0.0043 s-1 for preincised apurinic/apyrimidinic DNA (pH 7.4, 37°C, in presence of 0.2 mM EDTA); Homo sapiens [Longley 1998]
- 0.007 s-1 for 35-bp-deoxyoligonucleotide duplex containing a uracil residue at position 15 (full-length 290-kDa Pol theta, pH 7.5, 37°C, kcat/Km: 0.047 microM/min); Homo sapiens [Prasad 2009]
- 0.0075 s-1 for DNA with a 5'-incised apurinic/apyrimidinic site at position 21 (dRP lyase activity of beta-pol. To quantify the kinetic parameters for the release of deoxyribose phosphate from a preincused apurinic/apyrimidinic site-containing DNA, deoxyribose phosphate is examined as a function of apurinic/apyrimidinic site concentration. The catalytic efficiency results in a kcat/Km: 0.00015 mM/s. The catalytic efficiency of the 8-kDa amino-terminal domain is 7fold lower than that of the intact 39-kDa beta-pol); Homo sapiens [Prasad 1998b]
- 0.0075 s-1 for mimic of a preincised DNA duplex with a 5'dRP at the site of the nick (pH 7.5, 37°C); Human alphaherpesvirus 1 [Bogani 2008]
- 0.01167 s-1 for 35-bp-deoxyoligonucleotide duplex containing a uracil residue at position 15 (98-kDa fragment of Pol theta, pH 7.5, 37°C, kcat/Km: 0.072 microM/min); Homo sapiens [Prasad 2009]
- 4.5 s-1 for preincised apurinic/apyrimidinic DNA (recombinant protein, pH 7.4, 37°C, in presence of 0.2 mM EDTA); Homo sapiens [Longley 1998]
- for intact apurinic/apyrimidinic site (200fold lower compared to preincised apurinic/apyrimidinic site as substrate); Homo sapiens [Prasad 1998b]

Specific activity:
- NEIL1 and NEIL2 show similar efficiency, when A, C, or T are replaced opposite the lesion, and the excision opposite G was 1.5-2fold lower; Mus musculus [Grin 2006]
- the activity exhibited by the 8-kDa domain is over 2 orders of magnitude lower on an intact apurinic/apyrimidinic site, as compared with a preincised apurinic/apyrimidinic site of the DNA; Homo sapiens [Prasad 1998b]
- the enzyme activity varies with the life cycle of Leishmania infantum, being maximal in the intracellular amastigote phase; Leishmania infantum [Alonso 2006]

Function:
- residue AtPollB-Lys593 acts as nucleophile for lyase activity and is responsible for 5'-RP lyase activity in AtPolIB. 5'-RP lyase activity is mapped to a single amino acid in insertion 1; Arabidopsis thaliana [Trasvina-Arenas 2018]
- study of the lyase activity of human DNA polymerase beta using analogues of the intermediate Schiff base complex; Homo sapiens [Daskalova 2018]
- evolution (AtPolIs are functionally equipped to play a role in short-patch BER suggesting a major role of AtPolIB in a predicted long-patch BER sub-pathway. The acquisition of insertion 1 in the polymerization domain of AtPolIs is a key component in their evolution as BER associated and replicative DNAPs); Arabidopsis thaliana [Trasvina-Arenas 2018]
- evolution (enzyme Rev1 is a member of the Y-family of DNA polymerases. Characterization of Rev1 domains in relation to BER activities); Mus musculus [Prasad 2016]
- malfunction (Detection of stable DNA-protein crosslinks (DPC) between Pol beta and dL in intact cells. Formation of BER-mediated DNA-protein crosslinks, formation of oxidative polbeta-DPC in vivo. Pol beta-DPC are subsequently targeted for ubiquitylation and rapid proteolysis, which is expected to generate 5'-peptidyl-dL-DNA adducts. Inhibition of theproteasome prevents removal of Pol beta-DPC (3B), leading to their toxic accumulation with cell killing and perhaps other consequences. Mitochondrial DNA polymerase gamma (Pol gamma), which harbors a 5'-dRp lyase similar to that of Pol beta, is also trapped by 5'-dL); Homo sapiens [Quinones 2016]
- malfunction (mouse embryonic fibroblasts (MEFs) deficient in enzyme PolB show significantly increased sensitivity to methyl methanesulfonate (MMS). PolB deficiency results in an increased apoptotic cell fraction and chromosomal aberrations after MMS treatment. MMS hypersensitivity can be reversed by the dRP lyase domain of PolB, this hypersensitivity is mainly caused by Sn-BER deficiency. A contribution of PolB-independent repair mechanisms is also likely because of the increased sensitivity of PolB-knockout MEFs at relatively high MMS concentrations); Mus musculus [Yamamoto 2015]
- malfunction (three Pol beta enzymes modified at position 72 with aminooxy or hydrazinyl analogues of lysine form transient covalent bonds with the 5'-dRP moiety of the damaged DNA, in the form of an oxime or hydrazone, respectively. Both types of enzyme DNA intermediates are ultimately resolved by the lyase activities of each of the modified enzymes. The formation and resolution of these E-S complexes proceed with diminished kinetics, and with an altered pH profile compared to wild-type. Comparison of base excision repair (BER) reaction with wild-type and modified Pol beta enzymes: while the wild-type enzyme performs BER very efficiently, the BER activity of the three modified enzymes is greatly reduced. The overall BER efficiency of our modified Pol beta enzymes reflects predominantly their ability to remove the 5'-dRP group, the modified proteins demonstrate poor lyase activity); Homo sapiens [Daskalova 2018]
- metabolism (because DNA polymerase lambda (PolL) belongs to the same family X and has similarities in activity and structure to PolB, PolL may play a backup role in the absence of PolB); Mus musculus [Yamamoto 2015]
- physiological function (DNA polymerase beta (Pol beta) is a key enzyme in mammalian base excision repair (BER), contributing stepwise 5'-deoxyribose phosphate (dRP) lyase and gap-filling DNA polymerase activities. The lyase reaction is believed to occur via a beta-elimination reaction following the formation of a Schiff base between the dRP group at the pre-incised apurinic/apyrimidinic site and the epsilon-amino group of Lys72); Homo sapiens [Daskalova 2017]
- physiological function (DNA polymerase beta (Pol beta) participates in mammalian base excision repair (BER). The enzyme has a two-domain architecture, reflecting its dual functionality. The polymerase activity, which replaces damaged nucleosides removed during an initial excision process, is within the C-terminal 31 kDa domain, while the N-terminal 8 kDa domain participates in a lyase function, working to remove a 5'-deoxyribose phosphate (5'-dRP) moiety from the damaged DNA substrate); Homo sapiens [Daskalova 2018]
- physiological function (DNA polymerase beta (PolB) has both DNA polymerase and dRP lyase activities. Enzyme PolB plays a dominant role in single nucleotide (Sn-) BER by incorporating a nucleotide and removing 5'-dRp. Methyl methanesulfonate (MMS)-induced damage is repaired by Sn-BER); Homo sapiens [Yamamoto 2015]
- physiological function (DNA polymerase beta (PolB) has both DNA polymerase and dRP lyase activities. Enzyme PolB plays a dominant role in single nucleotide (Sn-) BER by incorporating a nucleotide and removing 5'-dRp. Methyl methanesulfonate (MMS)-induced damage is repaired by Sn-BER. Resistance at low concentrations of MMS is due to an Apex-dependent/PolB-independent repair mechanism); Mus musculus [Yamamoto 2015]
- physiological function (Rev1 is a base excision repair enzyme with 5'-deoxyribose phosphate lyase activity, dRP lyase activity of the C-terminal domain of Rev1. Rev1 also has deoxycytidyl transferase activity (EC 2.7.7.-) that incorporates dCMP into DNA and its ability to function as a scaffold factor for other Y-family polymerases in translesion bypass events. Rev1 also is involved in mutagenic processes during somatic hypermutation of immunoglobulin genes. Mouse fibroblast cells lacking pol beta have a DNA repair deficiency and a phenotype of elevated methyl methanesulfonate (MMS)-induced mutations. Enzyme Rev1 is strictly required for the elevated MMS-induced mutagenesis phenotype as observed in the pol beta null background, mechanisms of the Rev1-mediated MMS-induced mutagenesis, overview); Mus musculus [Prasad 2016]

References:
[Prasad 2005] Prasad, R.; Batra, V.K.; Yang, X.P.; Krahn, J.M.; Pedersen, L.C.; Beard, W.A.; Wilson, S.H. Structural insight into the DNA polymerase beta deoxyribose phosphate lyase mechanism (2005), DNA Repair, 4, 1347-1357.
[Alonso 2006] Alonso, A.; Terrados, G.; Picher, A.J.; Giraldo, R.; Blanco, L.; Larraga, V. An intrinsic 5'-deoxyribose-5-phosphate lyase activity in DNA polymerase beta from Leishmania infantum supports a role in DNA repair (2006), DNA repair, 5, 89-101.
[Gellon 2008] Gellon, L.; Carson, D.R.; Carson, J.P.; Demple, B. Intrinsic 5'-deoxyribose-5-phosphate lyase activity in Saccharomyces cerevisiae Trf4 protein with a possible role in base excision DNA repair (2008), DNA Repair, 7, 187-198.
[Lopes 2008] Lopes, D.d.O.; Schamber-Reis, B.L.F.; Regis-da-Silva, C.G.; Rajao, M.A.; DaRocha, W.D.; Macedo, A.M.; Franco, G.R.; Nardelli, S.C.; Schenkman, S.; Hoffmann, J.-S.; Cazaux, C.; Pena, S.D.J.; Teixeira, S.M.R.; Machado, C.R. Biochemical studies with DNA polymerase beta and DNA polymerase beta -PAK of Trypanosoma cruzi suggest the involvement of these proteins in mitochondrial DNA maintenance (2008), DNA Repair, 7, 1882-1892.
[Allinson 2001] Allinson, S.L.; Dianova, II; Dianov, G.L. DNA polymerase beta is the major dRP lyase involved in repair of oxidative base lesions in DNA by mammalian cell extracts (2001), EMBO J., 20, 6919-6926.
[Grin 2006] Grin, I.R.; Khodyreva, S.N.; Nevinsky, G.A.; Zharkov, D.O. Deoxyribophosphate lyase activity of mammalian endonuclease VIII-like proteins (2006), FEBS Lett., 580, 4916-4922.
[Prasad 1998a] Prasad, R.; Beard, W.A.; Chyan, J.Y.; Maciejewski, M.W.; Mullen, G.P.; Wilson, S.H. Functional analysis of the amino-terminal 8-kDa domain of DNA polymerase beta as revealed by site-directed mutagenesis. DNA binding and 5'-deoxyribose phosphate lyase activities (1998), J. Biol. Chem., 273, 11121-11126.
[Prasad 1998b] Prasad, R.; Beard, W.A.; Strauss, P.R.; Wilson, S.H. Human DNA polymerase beta deoxyribose phosphate lyase. Substrate specificity and catalytic mechanism (1998), J. Biol. Chem., 273, 15263-15270.
[Garcia-Diaz 2001] Garcia-Diaz, M.; Bebenek, K.; Kunkel, T.A.; Blanco, L. Identification of an intrinsic 5'-deoxyribose-5-phosphate lyase activity in human DNA polynmerase lambda. A possible role in base excision repair (2001), J. Biol. Chem., 276, 34659-34663.
[Saxowsky 2002] Saxowsky, T.T.; Matsumoto, Y.; Englund, P.T. The mitochondrial DNA polymerase beta from Crithdia fasciculata has a 5'-deoxyribose phosphate (dRP) lyase activity but is deficient in the release of dRP (2002), J. Biol. Chem., 277, 37201-37206.
[Wong 2004] Wong, D.; Demple, B. Modulation of the 5'-deoxyribose-5-phosphate lyase and DNA synthesis activities of mammalian DNA polymerase beta by apurinic/apyrimidinic endonuclease 1 (2004), J. Biol. Chem., 279, 25268-25275.
[Maciejewski 2000] Maciejewski, M.W.; Liu, D.; Prasad, R.; Wilson, S.H.; Mullen, G.P. Backbone dynamics and refined solution structure of the N-terminal domain of DNA polymerase beta. Correlation with DNA binding and dRP lyase activity (2000), J. Mol. Biol., 296, 229-253.
[Sobol 2000] Sobol, R.W.; Prasad, R.; Evenski, A.; Baker, A.; Yang, X.P.; Horton, J.K.; Wilson, S.H. The lyase activity of the DNA repair protein beta-polymerase protects from DNA-damage-induced cytotoxicity (2000), Nature, 405, 807-810.
[Prasad 2009] Prasad, R.; Longley, M.J.; Sharief, F.S.; Hou, E.W.; Copeland, W.C.; Wilson, S.H. Human DNA polymerase theta possesses 5'-dRP lyase activity and functions in single-nucleotide base excision repair in vitro (2009), Nucleic Acids Res., 37, 1868-1877.
[Bogani 2008] Bogani, F.; Boehmer, P.E. The replicative DNA polymerase of herpes simplex virus 1 exhibits apurinic/apyrimidinic and 5-deoxyribose phosphate lyase activities (2008), Proc. Natl. Acad. Sci. USA, 105, 11709-11714.
[Longley 1998] Longley, M.J.; Prasad, R.; Srivastava, D.K.; Wilson, S.H.; Copeland, W.C. identification of 5'-deoxyribose phosphate lyase activity in human DNA polymerase gamma and its role in mitochondrial base excision repair in vitro (1998), Proc. Natl. Acad. Sci. USA, 95, 12244-12248.
[Bebenek 2001] Bebenek, K.; Tissier, A.; Frank, E.G.; McDonald, J.P.; Prasad, R.; Wilson, S.H.; Woodgate, R.; Kunkel, T.A. 5'-Deoxyribose phosphate lyase activity of human DNA polymerase iota in vitro (2001), Science, 291, 2156-2159.
[Roberts 2010] Roberts, S.A.; Strande, N.; Burkhalter, M.D.; Strom, C.; Havener, J.M.; Hasty, P.; Ramsden, D.A. Ku is a 5-dRP/AP lyase that excises nucleotide damage near broken ends (2010), Nature, 464, 1214-1217.
[Caglayan 2014] Caglayan, M.; Batra, V.K.; Sassa, A.; Prasad, R.; Wilson, S.H. Role of polymerase beta in complementing aprataxin deficiency during abasic-site base excision repair (2014), Nat. Struct. Mol. Biol., 21, 497-499.
[Daskalova 2017] Daskalova, S.M.; Bhattacharya, C.; Dedkova, L.M.; Hecht, S.M. Probing the flexibility of the catalytic nucleophile in the lyase catalytic pocket of human DNA polymerase beta with unnatural lysine analogues (2017), Biochemistry, 56, 500-513 .
[Daskalova 2018] Daskalova, S.M.; Bai, X.; Hecht, S.M. Study of the lyase activity of human DNA polymerase beta using analogues of the intermediate Schiff base complex (2018), Biochemistry, 57, 2711-2722 .
[Quinones 2016] Quinones, J.L.; Demple, B. When DNA repair goes wrong BER-generated DNA-protein crosslinks to oxidative lesions (2016), DNA Repair, 44, 103-109 .
[Trasvina-Arenas 2018] Trasvina-Arenas, C.H.; Baruch-Torres, N.; Cordoba-Andrade, F.J.; Ayala-Garcia, V.M.; Garcia-Medel, P.L.; Diaz-Quezada, C.; Peralta-Castro, A.; Ordaz-Ortiz, J.J.; Brieba, L.G. Identification of a unique insertion in plant organellar DNA polymerases responsible for 5'-dRP lyase and strand-displacement activities implications for base excision repair (2018), DNA Repair, 65, 1-10 .
[Yamamoto 2015] Yamamoto, R.; Umetsu, M.; Yamamoto, M.; Matsuyama, S.; Takenaka, S.; Ide, H.; Kubo, K. AP endonuclease knockdown enhances methyl methanesulfonate hypersensitivity of DNA polymerase beta knockout mouse embryonic fibroblasts (2015), J. Radiat. Res., 56, 462-466 .
[Prasad 2016] Prasad, R.; Poltoratsky, V.; Hou, E.W.; Wilson, S.H. Rev1 is a base excision repair enzyme with 5'-deoxyribose phosphate lyase activity (2016), Nucleic Acids Res., 44, 10824-10833 .